Il2ra
Organism: Mus musculus
Protein name: Interleukin-2 receptor subunit alpha

Receptors in cell-cell communication lists:
Icam1 (Intercellular adhesion molecule 1): listed by Baccin 2020; most lists have ligand and receptor the other way round; Interleukin; membrane ligand; curators' verdict: incorrect